Thermodynamics of the reactions of methylmalonyl-CoA mutase (EC 5.4.99.2), NIST TECRDB

(R)-methylmalonyl-CoA(aq) = succinyl-CoA(aq)
  Kellermeyer R.W.; Allen S.H.G.; Stjernholm R.; Wood H.G.; J. Biol. Chem.; 239 2562 (1964). Method: enzymatic assay. Buffer: Tris (0.049 mol dm-3) + HCl.
  - K' 23.1, T 298.15 K, pH 7.4, rating B
(R)-methylmalonyl-CoA(aq) = succinyl-CoA(aq)
  Cannata J.J.B.; Focesi A. Jr.; Mazumder R.; Warner R.C.; Ochoa S.; J. Biol. Chem.; 240 3249 (1965). Method: enzymatic assay and spectrophotometry. Buffer: Tris (0.05 mol dm-3) + HCl.
  - K' 18.6, T 303.15 K, pH 7.5, rating B